Several mitochondrial-derived molecules contribute to inflammation
The importance of mitochondria and mitochondrial calcium signaling in health and disease: an updated outlook on inflammation. Giampaolo Morciano, et al. J Transl Med. 2026;24(NA). PMC12977683, F2

Several mitochondrial-derived molecules contribute to inflammation. Schematic representation of the mitochondrial pathways involved in the regulation of innate immune responses. Mitochondrial outer membrane permeabilization through B-cell lymphoma 2 (BCL2)-associated protein X/BCL2 homologous antagonist killer (BAX/BAK) or voltage-dependent anionic channel/mitochondrial permeabilization transition pore (VDAC/mPTP) leads to the release of mitochondrial DNA (mtDNA), cardiolipin, adenosine triphosphate (ATP), and N-formylated peptides into the cytosol or extracellular space. mtDNA activates cyclic GMP-AMP synthase-stimulator of interferon genes (cGAS-STING) signaling, leading to interferon regulatory factor (IRF3/7) activation and interferon (IFN) gene transcription. mtDNA fragments also trigger NOD-like Receptor (NLR) pyrin domain-containing protein 3 (NLRP3) and NLR family CARD domain containing 4 (NLRC4) inflammasomes, promoting caspase-1 activation and interleukin (IL)-1β/IL-18 maturation. Circulating CpG-rich mtDNA is sensed by Toll-like receptor 9 (TLR9), initiating the Myeloid differentiation primary response 88 (MyD88)-dependent pathway that induces IL-6 and Tumor Necrosis Factor alpha (TNF-α) production. Mitochondrial reactive oxygen species (mtROS), cardiolipin exposure, ATP levels, and mitochondrial Ca2+ fluxes further modulate inflammasomes activation and redox-sensitive transcription factors, like nuclear factor kappa-light-chain-enhancer of activated B cells (NF-κB), inducing pro-inflammatory cytokines. Mitochondrial damage also generates mitovesicles and mitochondrial-derived vesicles (MDVs), which participate in intercellular communication and immune modulation. Together, these mitochondrial signals orchestrate the interplay among the cells, including immune cells, during inflammation

Text mining of the figure suggests these Homo sapiens genes: NLRP3, BAX, CGAS, MCU, MAVS, NLRC4, IRF3, IRF7, IL6, TLR9, MYD88
